Role of Regulatory T Cells (Treg) and the Treg Effector Molecule Fibrinogen-like Protein 2 in Alloimmunity and Autoimmunity
Role of Regulatory T Cells (Treg) and the Treg Effector Molecule Fibrinogen-like Protein 2 in Alloimmunity and Autoimmunity. Andrzej Chruscinski, et al. Rambam Maimonides Med J. 2015 Jul;6(3):e0024. PMC4524397, F5

There are three main approaches currently being pursued to modulate the FGL2–FcγRIIB pathway for clinical benefit: (1) development of rFGL2 (monomeric and oligomeric) to inhibit immune responses; (2) expansion of TIGIT+ Treg expressing high levels of FGL2, which would represent a cellular therapy for transplantation and autoimmune disease; and (3) development of anti-FGL2 monoclonal antibodies to inhibit FGL2 signaling and enhance immune responses in cancer and chronic infections. DC, dendritic cell; PVR, poliovirus receptor; rFGL2, recombinant FGL2; TIGIT, T cell immunoreceptor with Ig and ITIM domains; Treg, regulatory T cell.

Automatic matches of the figure's words to Homo sapiens gene names (unchecked): FGL2, PVR, TIGIT, FOXP3
